Drug: Plutavimab (USAN)
KEGG drug D12199

Properties:
- Formula: C6372H9888N1706O2007S46
- Exact mass: 143891.1271
- Mol weight: 143980.00
- Type: Peptide Monoclonal antibody
- Sequence: (Heavy chain) EVQLVESGGG LIQPGGSLRL SCAASGFTVS SNYMSWVRQA PGKGLEWVSI IYPGGSTEYA DSVKGRFTIS RDNSRNTLYL QMNSLRAEDT AVYYCARELG YYGMDVWGQG TTVTVSSAST KGPSVFPLAP SSKSTSGGTA ALGCLVKDYF PEPVTVSWNS GALTSGVHTF PAVLQSSGLY SLSSVVTVPS SSLGTQTYIC NVNHKPSNTK VDKRVEPKSC DKTHTCPPCP APEAAGGPSV FLFPPKPKDT LMISRTPEVT CVVVDVSHED PEVKFNWYVD GVEVHNAKTK PREEQYNSTY RVVSVLTVLH QDWLNGKEYK CKVSNKALPA PIEKTISKAK GQPREPQVYT LPPSREEMTK NQVSLTCLVK GFYPSDIAVE WESNGQPENN YKTTPPVLDS DGSFFLYSKL TVDKSRWQQG NVFSCSVMHE ALHNHYTQKS LSLSPGK (Light chain) DIQMTQSPSS VSASVGDRVT ITCRASQGIS TWLVWYQQKP GKAPNLLIYG ASSLQSGVPS RFSGSGSGTD FTLTISSLQP EDFATYYCQQ ANAYPYTFGQ GTKLEIKRTV AAPSVFIFPP SDEQLKSGTA SVVCLLNNFY PREAKVQWKV DNALQSGNSQ ESVTEQDSKD STYSLSSTLT LSKADYEKHK VYACEVTHQG LSSPVTKSFN RGEC (Disulfide bridge: H22-H95, H220-L214, H144-H200, H226-H'226, H229-H'229, H261-H321, H367-H425, H'22-H'95, H'220-L'214, H'144-H'200, H'261-H'321, H'367-H'425, L23-L88, L134-L194, L'23-L'88, L'134-L'194)

Efficacy:
- Antiviral

Targets:
- SARS-CoV-2 spike glycoprotein

Pathways of the targets:
- Viral genome structure (ko03230)
- Coronavirus disease (ko05171)

Class:
- Antiviral
- DG03174  Anti-SARS-CoV-2 agent

Classification:
- Drug groups > Antiviral > DG03174  Anti-SARS-CoV-2 agent
- Antimicrobials > Antivirals > Entry, fusion or uncoating inhibitor > Coronavirus spike protein

Comment:
- Treatment of SARS-CoV-2 infection

Cross-references:
- CAS: 2529854-88-2
- PubChem: 497620612
